Caption: The figure depicts the glycolytic pathway from glucose entry into cells through production of pyruvate, which is converted either to lactate or to acetyl coA for entry into the TCA cycle. Movement of metabolic intermediates through the pathway is designated by arrows. Enzymes in the glycolytic pathway are placed next to the arrow leading from their substrate to their product. Inhibitors of glycolytic enzymes or glucose transporters appear in boxes.
Paper: Targeting the Metabolic Microenvironment of Tumors. Kate M. Bailey, et al. Adv Pharmacol. ;65:63-107. PMC3796340, F1
Pathway figure: Targeting the Metabolic Microenvironment of Tumors
